Automatic matches of the figure's words to Homo sapiens gene names (unchecked): UGP2

Caption: Model for the Role of DRUS1 and 2 in Viability in the Endothecium and Starch Accumulation in Pollen at Anther Stages 11 and 12.(A) In green spikelet anthers, the endothecium, which expresses DRUS1 or 2, may receive an unknown signal after complete degradation of the tapetum to trigger cell growth and cell wall thickening. The viable endothecium cell in turn sends an effector to stimulate UGP2 expression in pollen through an unknown pathway, leading to a sharp increase in UGP2, which is crucial for starch synthesis.(B) In white spikelet anthers, which do not express DRUS1 and 2, the endothecium is unable to receive the survival signal; thus, it degrades too early to stimulate UGP2 expression in pollen, resulting in failed starch synthesis. This starch deficiency in turn causes upregulation of the monosaccharide transporter MST8 to compensate for the sugar shortage.
Paper: The Rice Receptor-Like Kinases DWARF AND RUNTISH SPIKELET1 and 2 Repress Cell Death and Affect Sugar Utilization during Reproductive Development. Cui-Xia Pu, et al. Plant Cell. 2017 Jan;29(1):70-89. PMC5304344, F10
Pathway figure: The Rice Receptor-Like Kinases DWARF AND RUNTISH SPIKELET1 and 2 Repress Cell Death and Affect Sugar Utilization during Reproductive Development
